# ENPP2
Organism: Homo sapiens
Protein name: Autotaxin

Receptors in cell-cell communication lists:
- LPAR1 (Lysophosphatidic acid receptor 1): listed by Pavlicev 2017
- LPAR2 (Lysophosphatidic acid receptor 2): listed by Pavlicev 2017
- LPAR3 (Lysophosphatidic acid receptor 3): listed by Pavlicev 2017
- LPAR4 (Lysophosphatidic acid receptor 4): listed by Pavlicev 2017
- LPAR5 (Lysophosphatidic acid receptor 5): listed by Pavlicev 2017
- LPAR6 (Lysophosphatidic acid receptor 6): listed by Pavlicev 2017
- S1PR1 (Sphingosine 1-phosphate receptor 1): listed by Pavlicev 2017
- S1PR2 (Sphingosine 1-phosphate receptor 2): listed by Pavlicev 2017
- S1PR3 (Sphingosine 1-phosphate receptor 3): listed by Pavlicev 2017
- S1PR4 (Sphingosine 1-phosphate receptor 4): listed by Pavlicev 2017
- S1PR5 (Sphingosine 1-phosphate receptor 5): listed by Pavlicev 2017